Organism: Vibrio cholerae serotype O1 (strain M66-2)

Sub-pathway: sn-glycerol 3-phosphate from glycerol
Step 1 of 1: Glycerol kinase, gene glpK (VCM66_A0703), UniProt C3LW10, EC 2.7.1.30
  glycerol + ATP = sn-glycerol 3-phosphate + ADP + H(+) [RHEA:21644]
  Regulation: Inhibited by fructose 1,6-bisphosphate (FBP).
  Evidence for the pathway: by sequence model

Sub-pathway: glycerone phosphate from sn-glycerol 3-phosphate (anaerobic route)
Step 1 of 1: Anaerobic glycerol-3-phosphate dehydrogenase subunit B, gene glpB (VCM66_A0707), UniProt C3LW14, EC 1.1.5.3
  a quinone + sn-glycerol 3-phosphate = dihydroxyacetone phosphate + a quinol [RHEA:18977]
  Cofactors: FMN
  Function: Conversion of glycerol 3-phosphate to dihydroxyacetone. Uses fumarate or nitrate as electron acceptor.
  Evidence for the pathway: by sequence model

Pathway: glycerol degradation via glycerol kinase pathway (polyol metabolism) in Vibrio cholerae serotype O1 (strain M66-2).
